Kinetic measurements of one enzymatic reaction
Coturnix coturnix japonica: alcohol dehydrogenase (EC 1.1.1.1), ADH1 (P19631). Source: Characterization of Coturnix quail liver alcohol dehydrogenase enzymes (PMID 2789998).
  - forward direction; tissue liver; rate law Michaelis-Menten; pH 10, 25 °C; kcat/Km(Cyclohexanol) 266.7 M^-1 s^-1, kcat 0.75 s^-1, concentration(NAD+) 0.0026 M, Km(Cyclohexanol) 0.0028 M
  - forward direction; tissue liver; rate law Michaelis-Menten; pH 10, 25 °C; kcat 3.55 s^-1, kcat/Km(Cyclohexanol) 683.3 M^-1 s^-1, concentration(NAD+) 0.0026 M, Km(Cyclohexanol) 0.0052 M
Equus caballus: alcohol dehydrogenase (EC 1.1.1.1), P00327. Source: Alpha-isoenzyme of alcohol dehydrogenase from monkey liver. Cloning, expression, mechanism, coenzyme, and substrate specificity (PMID 1618764).
  - forward direction; tissue liver; rate law Random Bi Bi; recombinant; pH 7.3, 30 °C; kcat 6.1 s^-1, concentration(Cyclohexanol) 1e-05 to 0.002 M, concentration(NAD+) 0.002 M, Km(Cyclohexanol) 0.0011 M
Equus caballus: alcohol dehydrogenase (EC 1.1.1.1), P00327. Source: Comparison of three classes of human liver alcohol dehydrogenase. Emphasis on different substrate binding pockets (PMID 2226453).
  - forward direction; tissue liver; pH 10, 25 °C; concentration(NAD+) 0.0024 M, kcat 13.67 s^-1, Km(Cyclohexanol) 0.0061 M, kcat/Km(Cyclohexanol) 2167 M^-1 s^-1
Homo sapiens: alcohol dehydrogenase (EC 1.1.1.1), ADH1B (P00325). Source: A single-residue exchange gives human recombinant beta beta alcohol dehydrogenase gamma gamma isozyme properties (PMID 1572355).
  - forward direction; tissue liver; recombinant; pH 10, 25 °C; concentration(NAD+) 0.0024 M, Km(Cyclohexanol) 0.0109 M, kcat/Km(Cyclohexanol) 18.33 M^-1 s^-1, kcat 0.2 s^-1
  - forward direction; tissue liver
Homo sapiens: alcohol dehydrogenase (EC 1.1.1.1), ADH1B (P00325). Source: Comparison of three classes of human liver alcohol dehydrogenase. Emphasis on different substrate binding pockets (PMID 2226453).
  - forward direction; tissue liver; pH 10, 25 °C; Km(Cyclohexanol) 0.0145 M, kcat/Km(Cyclohexanol) 16.67 M^-1 s^-1, kcat 0.2333 s^-1, concentration(NAD+) 0.0024 M
Homo sapiens: alcohol dehydrogenase (EC 1.1.1.1), ADH1B (P00325). Source: Purification and steady-state kinetic characterization of human liver beta 3 beta 3 alcohol dehydrogenase (PMID 2819035).
  - forward direction; tissue liver
Homo sapiens: alcohol dehydrogenase (EC 1.1.1.1), ADH1B (P00325). Source: Kinetic properties of human liver alcohol dehydrogenase: oxidation of alcohols by class I isoenzymes (PMID 6342669).
  - forward direction; tissue liver; rate law Michaelis-Menten; pH 10, 25 °C; kcat/Km(Cyclohexanol) 5 M^-1 s^-1, kcat 0.1333 s^-1, concentration(NAD+) 0.0024 M, Km(Cyclohexanol) 0.023 M
Homo sapiens: alcohol dehydrogenase (EC 1.1.1.1), ADH1B (P00325), ADH1C (P00326), ADH1C (P00326). Source: Kinetic properties of human liver alcohol dehydrogenase: oxidation of alcohols by class I isoenzymes (PMID 6342669).
  - forward direction; tissue liver; rate law Michaelis-Menten; pH 10, 25 °C; Km(Cyclohexanol) 4.1e-05 M, kcat 0.6833 s^-1, kcat/Km(Cyclohexanol) 3e+04 M^-1 s^-1, concentration(NAD+) 0.0024 M
  - forward direction; tissue liver; rate law Michaelis-Menten; pH 10, 25 °C; kcat/Km(Cyclohexanol) 6833 M^-1 s^-1, concentration(NAD+) 0.0024 M, kcat 1.033 s^-1, Km(Cyclohexanol) 0.00015 M
Homo sapiens: alcohol dehydrogenase (EC 1.1.1.1), ADH1C (P00326). Source: Specificity of human alcohol dehydrogenase 1C*2 (gamma2gamma2) for steroids and simulation of the uncompetitive inhibition of ethanol metabolism (PMID 12604203).
  - reverse direction; tissue liver; inhibited by 5alpha-Androstane-17beta-ol-3-one; rate law Competitive inhibition; recombinant; pH 7.3, 37 °C; concentration(Cyclohexanone) 0.0044 to 0.04 M, concentration(5alpha-Androstane-17beta-ol-3-one) 5e-06 to 2e-05 M, concentration(NADH) 0.0001 M, Ki(5alpha-Androstane-17beta-ol-3-one) 4.7e-06 M
  - reverse direction; tissue liver; inhibited by Androst-4-ene-3,17-dione; rate law Competitive inhibition; recombinant; pH 7.3, 37 °C; Ki(Androst-4-ene-3,17-dione) 4.9e-05 M, concentration(Androst-4-ene-3,17-dione) 3e-05 to 0.0001 M, concentration(Cyclohexanone) 0.0044 to 0.04 M, concentration(NADH) 0.0001 M
Homo sapiens: alcohol dehydrogenase (EC 1.1.1.1), ADH1C (P00326). Source: Comparison of three classes of human liver alcohol dehydrogenase. Emphasis on different substrate binding pockets (PMID 2226453).
  - forward direction; tissue liver; pH 10, 25 °C; kcat/Km(Cyclohexanol) 5.167e+04 M^-1 s^-1, concentration(NAD+) 0.0024 M, kcat 2.167 s^-1, Km(Cyclohexanol) 4.2e-05 M
Homo sapiens: alcohol dehydrogenase (EC 1.1.1.1), ADH1C (P00326). Source: Kinetic properties of human liver alcohol dehydrogenase: oxidation of alcohols by class I isoenzymes (PMID 6342669).
  - forward direction; tissue liver; rate law Michaelis-Menten; pH 10, 25 °C; concentration(NAD+) 0.0024 M, kcat 1.467 s^-1, kcat/Km(Cyclohexanol) 1.833e+05 M^-1 s^-1, Km(Cyclohexanol) 8e-06 M
  - forward direction; tissue liver; rate law Michaelis-Menten; pH 10, 25 °C; concentration(NAD+) 0.0024 M, Km(Cyclohexanol) 2.4e-05 M, kcat/Km(Cyclohexanol) 2.167e+04 M^-1 s^-1, kcat 0.5 s^-1
Homo sapiens: alcohol dehydrogenase (EC 1.1.1.1), ADH1A (P07327), ADH1B (P00325), ADH1B (P00325). Source: Kinetic properties of human liver alcohol dehydrogenase: oxidation of alcohols by class I isoenzymes (PMID 6342669).
  - forward direction; tissue liver; rate law Michaelis-Menten; pH 10, 25 °C; Km(Cyclohexanol) 5e-06 M, concentration(NAD+) 0.0024 M, kcat 2.333 s^-1, kcat/Km(Cyclohexanol) 4.667e+05 M^-1 s^-1
Homo sapiens: alcohol dehydrogenase (EC 1.1.1.1), ADH1A (P07327), ADH1C (P00326), ADH1A (P07327). Source: Kinetic properties of human liver alcohol dehydrogenase: oxidation of alcohols by class I isoenzymes (PMID 6342669).
  - forward direction; tissue liver; rate law Michaelis-Menten; pH 10, 25 °C; kcat 3 s^-1, concentration(NAD+) 0.0024 M, Km(Cyclohexanol) 8e-06 M, kcat/Km(Cyclohexanol) 3.833e+05 M^-1 s^-1
  - forward direction; tissue liver; rate law Michaelis-Menten; pH 10, 25 °C; concentration(NAD+) 0.0024 M, Km(Cyclohexanol) 6e-06 M, kcat/Km(Cyclohexanol) 3.333e+05 M^-1 s^-1, kcat 1.967 s^-1
Homo sapiens: alcohol dehydrogenase (EC 1.1.1.1), ADH4 (P08319). Source: Physical and enzymatic properties of a class II alcohol dehydrogenase isozyme of human liver: pi-ADH (PMID 6397223).
  - forward direction; tissue liver; pH 10, 25 °C; concentration(NAD+) 0.0024 M, Km(Cyclohexanol) 0.21 M, kcat 0.5833 s^-1, kcat/Km(Cyclohexanol) 3.333 M^-1 s^-1
Macaca mulatta: alcohol dehydrogenase (EC 1.1.1.1), ADH1A (P28469). Source: Alpha-isoenzyme of alcohol dehydrogenase from monkey liver. Cloning, expression, mechanism, coenzyme, and substrate specificity (PMID 1618764).
  - forward direction; tissue liver; rate law Random Bi Bi; recombinant; pH 7.3, 30 °C; concentration(Cyclohexanol) 1e-05 to 0.002 M, kcat 3 s^-1, Km(Cyclohexanol) 2.4e-05 M, concentration(NAD+) 0.002 M
  - reverse direction; tissue liver; rate law Ordered Bi Bi; pH 7.3, 30 °C; concentration(Cyclohexanone) 0 ± 0.0001 M, concentration(NADH) 0 ± 0.003 M, Km(Cyclohexanone) 0.00035 ± 2e-05 M, kcat 36 ± 2 s^-1, Km(NADH) 8e-06 ± 1e-06 M
Mesocricetus auratus: alcohol dehydrogenase (EC 1.1.1.1). Source: Isolation and characterization of three alcohol dehydrogenase isozymes from Syrian golden hamsters (PMID 8730210).
  - forward direction; tissue liver; rate law Michaelis-Menten; pH 10, 25 °C; kcat/Km(Cyclohexanol) 3167 M^-1 s^-1, Km(Cyclohexanol) 0.00076 M, kcat 2.4 s^-1, concentration(NAD+) 0.0024 M, concentration(unknown compound) 1e-09 to 1e-08 M
  - forward direction; tissue liver; rate law Michaelis-Menten; pH 10, 25 °C; kcat 1.75 s^-1, Km(Cyclohexanol) 4e-05 M, kcat/Km(Cyclohexanol) 4.5e+04 M^-1 s^-1, concentration(unknown compound) 1e-09 to 1e-08 M, concentration(NAD+) 0.0024 M
  - forward direction; tissue testis; rate law Michaelis-Menten; pH 10, 25 °C; kcat 8.5 s^-1, Km(Cyclohexanol) 0.32 M, kcat/Km(Cyclohexanol) 33.33 M^-1 s^-1, concentration(NAD+) 0.0024 M, concentration(unknown compound) 1e-09 to 1e-08 M
Mesocricetus auratus: carbonyl reductase (NADPH) (EC 1.1.1.184).
  - reverse direction; rate law Michaelis-Menten; recombinant; pH 7, 25 °C; Km(Cyclohexanone) 3.2e-05 M, concentration(NADH) 0.0001 M, Vmax 8.667e-05 katal g^-1, Vmax/Km(Cyclohexanone) 2.7 katal M^-1 g^-1
  - forward direction; rate law Michaelis-Menten; recombinant; pH 7, 25 °C; Vmax/Km(Cyclohexanol) 0.2467 katal M^-1 g^-1, Km(Cyclohexanol) 0.00019 M, concentration(NAD+) 0.001 M, Vmax 4.7e-05 katal g^-1
Pseudomonas putida: enzyme, morB (Q51990). Source: Purification and characterization of morphinone reductase from Pseudomonas putida M10 (PMID 8037698).
  - reverse direction; pH 7, 30 °C; kcat/Km(Cyclohexanone) 120 ± 30 M^-1 s^-1, kcat 0.67 ± 0.06 s^-1, Vmax 1.633e-05 ± 1.5e-06 katal g^-1, concentration(NADH) 0.0003 M, concentration(Cyclohexanone) 0.001 to 0.008 M, Km(Cyclohexanone) 0.0055 ± 0.001 M
Rattus norvegicus: alcohol dehydrogenase (EC 1.1.1.1).
  - forward direction; rate law Michaelis-Menten; pH 10, 25 °C; kcat/Km(Cyclohexanol) 8.333 M^-1 s^-1, kcat 1.75 s^-1, Km(Cyclohexanol) 0.22 M
  - forward direction; rate law Michaelis-Menten; pH 10, 25 °C; kcat 1.5 s^-1, Km(Cyclohexanol) 0.0022 M, kcat/Km(Cyclohexanol) 666.7 M^-1 s^-1
Rattus norvegicus: alcohol dehydrogenase (EC 1.1.1.1), Adh5 (P12711). Source: Characterization of three isoenzymes of rat alcohol dehydrogenase. Tissue distribution and physical and enzymatic properties (PMID 3816781).
  - forward direction; tissue liver; rate law Michaelis-Menten; pH 10, 25 °C; kcat/Km(Cyclohexanol) 0.2 M^-1 s^-1, Km(Cyclohexanol) 1.9 M, kcat 0.3833 s^-1
Struthio camelus: alcohol dehydrogenase (EC 1.1.1.1), ADH4 (P80468). Source: The vertebrate alcohol dehydrogenase system: variable class II type form elucidates separate stages of enzymogenesis (PMID 7479907).
  - forward direction; tissue liver; pH 10, 25 °C; Km(Cyclohexanol) 0.0034 M, kcat 0.2167 s^-1

Reaction: NAD+ + Cyclohexanol <-> NADH + H+ + Cyclohexanone (SABIO-RK)